medicarpin conjugates interconversion

Source: MetaCyc pathway diagram

Identifier: PWY-2561

Processes:
1. H2O + (-)-medicarpin-3-O-glucoside => (-)-medicarpin + D-glucopyranose
   catalysed by: isoflavone-7-O-glucoside β-glucosidase (inhibited by Hg2+)
2. (-)-medicarpin + UDP-α-D-glucose => (-)-medicarpin-3-O-glucoside + H+ + UDP
   catalysed by: isoflavone-7-O-glucosyltransferase
3. malonyl-CoA + (-)-medicarpin-3-O-glucoside => (-)-medicarpin-3-O-glucoside-6''-malonate + coenzyme A
   catalysed by: isoflavone-7-O-glucoside-6''-O-malonyltransferase
4. (-)-medicarpin-3-O-glucoside-6''-malonate + H2O => H+ + (-)-medicarpin-3-O-glucoside + malonate
   catalysed by: isoflavone-7-O-glucoside-6''-O-malonate malonylesterase (needs or is activated by (S)-malate, succinate, D-threo-isocitrate, citrate) (inhibited by p-hydroxymercuribenzoate, Hg2+)
